# nicotinic acetylcholine receptor α1 subunit
Class: ligand-gated ion channel
Family: Nicotinic acetylcholine receptors  (nACh)
Genes: human CHRNA1; mouse Chrna1; rat Chrna1

Ligands:
Approved drug: succinylcholine (agonist, full agonist, selective; human; selective for (α1)2β1γδ)
Approved drug: atracurium (antagonist; pIC50 7.0; human; PMID 16931985)
Approved drug: pancuronium (antagonist, selective; human)
Approved drug: gallamine (channel blocker; pIC50 6.0; human; (α1)2β1γδ and (α1)2β1δε)
Approved drug: mecamylamine (channel blocker, non-selective; pIC50 5.8; human; (α1)2β1δε)
α-bungarotoxin (antagonist, selective; human)
α-conotoxin GI (antagonist, selective; human)
α-conotoxin MI (antagonist, selective; human)
[125I]α-bungarotoxin (antagonist, selective; human)
[3H]α-bungarotoxin (antagonist, selective; human)
waglerin-1 (antagonist, selective; human; selective for (α1)2β1δε)

Rank order of potency: (α1)2β1γδ and (α1)2β1δε: α-bungarotoxin > pancuronium > vecuronium > rocuronium > tubocurarine (IC50 = 43 - 82 nM) (None)